Relations of Homo sapiens VNN2 in Comparative Toxicogenomics Database, through Pathway Commons
Pathway Commons computed the links between genes from records about chemicals. Many just mean that two genes share a chemical or a treatment in the cited papers.

VNN2 is affected by (-)-epigallocatechin 3-gallate [PMID 32512070]; 2,3,7,8-tetrachlorodibenzodioxine [PMID 17101203]; Arsenic [PMID 25304211]; CGP 52608 [PMID 28238834]; N(alpha)-methyl-L-tryptophan [PMID 31054353]; aflatoxin B1 [PMID 27153756]; all-trans-retinoic acid [PMID 33167477]; benzo[a]pyrene [PMID 27901495]; bisphenol A [PMID 31601247]; cyclosporin A [PMID 27989131]; hydrogen peroxide [PMID 20044591]; nickel atom [PMID 23195993]; ozone [PMID 35430440]; paracetamol [PMID 21420995, 29067470]; protein kinase inhibitor [PMID 28003376]; silicon dioxide [PMID 25895662]; zoledronic acid [PMID 24714768].
VNN2 is in a complex with RORA.